Reaction: (Gal)4 (Glc)1 (GlcNAc)3 (LFuc)2 (Cer)1 [side 1] = (Gal)4 (Glc)1 (GlcNAc)3 (LFuc)2 (Cer)1 [side 2]
Mass and charge balanced. Transport between compartments.
Compounds:
- (Gal)4 (Glc)1 (GlcNAc)3 (LFuc)2 (Cer)1 (MNXM1092272; biggM:M01881)

The same reaction in each source database:
- BiGG: (Gal)4 (Glc)1 (GlcNAc)3 (LFuc)2 (Cer)1 [model boundary] = (Gal)4 (Glc)1 (GlcNAc)3 (LFuc)2 (Cer)1 [extracellular]
- BiGG: (Gal)4 (Glc)1 (GlcNAc)3 (LFuc)2 (Cer)1 [extracellular] = (Gal)4 (Glc)1 (GlcNAc)3 (LFuc)2 (Cer)1 [cytosol]

Names: EX M01881; HMR 9644

Source identifiers: BiGG EX_M01881_e, BiGG HMR_9644
MetaNetX MNXR156616
